# D-3-phosphoglycerate dehydrogenase / 2-oxoglutarate reductase
KEGG ortholog K00058
Symbol: serA, PHGDH
EC: 1.1.1.95, 1.1.1.399

Reactions catalysed:
  3-Phospho-D-glycerate + NAD+ <=> 3-Phosphonooxypyruvate + NADH + H+ (R01513)

Pathways:
  Glycine, serine and threonine metabolism (map00260)
  Cysteine and methionine metabolism (map00270)
  Methane metabolism (map00680)
  Metabolic pathways (map01100)
  Biosynthesis of secondary metabolites (map01110)
  Microbial metabolism in diverse environments (map01120)
  Carbon metabolism (map01200)
  Biosynthesis of amino acids (map01230)

Modules:
  Serine biosynthesis, glycerate-3P => serine (M00020)

Diseases:
  3-Phosphoglycerate dehydrogenase (3-PGDH) deficiency (H01079)
  Neu-Laxova syndrome (H02117)

Functional classification:
  KEGG Orthology (KO) > Brite Hierarchies > Protein families: signaling and cellular processes > Exosome
  Enzymes > 1. Oxidoreductases > 1.1  Acting on the CH-OH group of donors > 1.1.1  With NAD+ or NADP+ as acceptor > 1.1.1.95  phosphoglycerate dehydrogenase
  Enzymes > 1. Oxidoreductases > 1.1  Acting on the CH-OH group of donors > 1.1.1  With NAD+ or NADP+ as acceptor > 1.1.1.399  2-oxoglutarate reductase
  Exosome > Exosomal proteins > Exosomal proteins of other body fluids (saliva and urine)

Genes in model organisms:
  Homo sapiens (human): PHGDH
  Mus musculus (house mouse): Phgdh
  Drosophila melanogaster (fruit fly): CG6287
  Caenorhabditis elegans (nematode): phdh-1
  Saccharomyces cerevisiae (budding yeast): SER3, SER33
  Arabidopsis thaliana (thale cress): PGDH, AT3G19480, EDA9
  Escherichia coli K-12 MG1655: serA
  Bacillus subtilis subsp. subtilis 168: yoaD, serA
  Rattus norvegicus (rat): Phgdh
  Danio rerio (zebrafish): phgdh
  Schizosaccharomyces pombe (fission yeast): ser3
  Oryza sativa japonica (Japanese rice): 4337230, 4341713, 4345710
  Mycobacterium tuberculosis H37Rv: serA2, serA1
  Pseudomonas aeruginosa PAO1: serA
  Synechocystis sp. PCC 6803: serA

Cross-references:
  COG: COG0111
  GO: 0004617

References:
  Schuller DJ et al. The allosteric ligand site in the Vmax-type cooperative enzyme phosphoglycerate dehydrogenase. Nat Struct Biol 2:69-76 (1995) PMID:7719856
  Zhao G and Winkler ME. A novel alpha-ketoglutarate reductase activity of the serA-encoded 3-phosphoglycerate dehydrogenase of Escherichia coli K-12 and its possible implications for human 2-hydroxyglutaric aciduria. J Bacteriol 178:232-9 (1996) PMID:8550422
